# AT3G61290, lipopolysaccharide-modifying domain-containing protein (Arabidopsis thaliana)

Lipid-related gene in the LIPID MAPS Proteome Database (LMP010436). Gene ID 825301. UniProt Q9M2D5.